PARP Enzyme Family and the Hallmarks of Cancer Part 2: Hallmarks Related to Cancer Host Interactions
The PARP Enzyme Family and the Hallmarks of Cancer Part 2: Hallmarks Related to Cancer Host Interactions. Máté A. Demény, et al. Cancers (Basel). 2021 May;13(9):2057. PMC8123211, F2

The association of PARPs with tumor cell invasion. Tumor cell invasion begins with EMT, a phenotypic transformation of the tumor cells. PARPs can have opposing effects on EMT. The Hippo pathway suppresses metastasis initiation by regulating the transcription factor, YAP, through the AMOT protein family members. TNKS1 and TNKS2 inactivate the AMOT proteins in a manner similar to their effect on AXIN, allowing the accumulation, nuclear translocation, and transcriptional engagement of YAP. PARP-1 interacts with HOXB7, another EMT-promoting transcription factor, and reduces its transcriptional activity. PARylation of Smad proteins by PARP-1 and -2 hinders TGF-β signaling. The PARPs are also involved in restructuring the ECM, which is necessary for the growth and dissociation of a tumor. Upregulation of PARP-1 has been connected to the transcriptional induction of MMP2 and 9 and the downregulation of TIMP. These effects are probably achieved through the stimulation of NF-κB transcription factors. PARP-1 is involved at multiple levels in the positive regulation of SNAIL1, one of the most important transcription factors driving dedifferentiation associated with EMT.

Text mining of the figure suggests these Homo sapiens genes: PARP3, PARP1, PARP10, VIM, RNF2, RNF146, AMOT, LRP6, LRP5, CD44
Text mining of the figure suggests these Mus musculus genes: Parp3, Parp1, Parp10, Mmp3, Mmp2, Vim, Rnf2, Rnf146, Amot, Lrp6, Lrp5, Cd44
